# LEIVAR_SSTF-C4_WT-R1-WT-RC-PIFQ-D/WT-D_DN

Organism: Arabidopsis thaliana
Source: PlantGSEA

Repressed SSTF Class 4 genes that are Repressed in WT-R1, WT-Rc and/or pifq-D relative to WT-D. (Dataset4 PubmedID:19920208)

Genes (253):
ABCB4, ABCG15, ABCG35, ACA1, ADS1, AFP3, AGL67, AGP13, AGP2, AGP4, ARP1, AT-HSFA7B, AT1G02810, AT1G04560, AT1G05510, AT1G06980, AT1G14930, AT1G14950, AT1G15330, AT1G16850, AT1G27461, AT1G27990, AT1G29195, AT1G53080, AT1G53690,
AT1G54860, AT1G54870, AT1G61840, AT1G63380, AT1G65090, AT1G65920, AT1G68250, AT1G70880, AT1G70990, AT1G72100, AT1G72290, AT1G75900, AT1G76240, AT1G76640, AT1G77330, AT2G14900, AT2G15010, AT2G19660, AT2G21820, AT2G23110, AT2G24300, AT2G25890, AT2G28400, AT2G28490, AT2G34700,
AT2G38465, AT2G38500, AT2G38905, AT2G47780, AT3G01570, AT3G03170, AT3G04010, AT3G05260, AT3G15670, AT3G17520, AT3G19920, AT3G23090, AT3G25290, AT3G29410, AT3G43270, AT3G44510, AT3G48460, AT3G48940, AT3G50900, AT3G51410, AT3G53040, AT3G54510, AT3G54940, AT3G55940, AT3G56350,
AT3G58450, AT3G59370, AT4G01140, AT4G01410, AT4G11020, AT4G11190, AT4G11290, AT4G12510, AT4G13210, AT4G16442, AT4G21020, AT4G22460, AT4G22490, AT4G22770, AT4G25250, AT4G25260, AT4G26940, AT4G29270, AT4G29690, AT4G30060, AT4G31830, AT4G32460, AT4G34770, AT5G01300, AT5G01670,
AT5G04120, AT5G07030, AT5G07330, AT5G11000, AT5G12940, AT5G14920, AT5G16590, AT5G22470, AT5G24580, AT5G28630, AT5G37790, AT5G37970, AT5G38010, AT5G39110, AT5G42860, AT5G43520, AT5G45280, AT5G45310, AT5G45690, AT5G51670, AT5G60760, AT5G64120, AT5G66080, AT5G66390, AT5G66590,
AT5G66780, AtCDC48B, ATECP31, AtLEA4-1, AtMT4b, ATOEP16-2, ATS1, AXR3, BEE1, BETA-TIP, BETA-VPE, BGAL10, BGAL5, BGAL7, BGLU19, BGLU4, bZIP44, CASP4, CEL2, CER1, CHX17, CML41, CRA1, CRU2, CRU3,
CSY3, cwINV6, CYP714A1, CYP86A4, CYP96A3, DAA1, ECP63, EEL, EM1, ENODL18, ENODL8, ESC, EXLA2, EXO70D1, EXPA11, EXPA9, FAR1, FLA13, GASA2, GASA3, GEA6, GH9B1, GH9B13, GH9B8, GLYI8,
GolS1, GRF8, GRP5, GSTF6, GSTU6, GSTU7, HB-3, HB20, HFR1, HIS1-3, HSD1, HSD5, HSP17.6A, HVA22B, IBH1, KCS12, KCS2, LBD40, LCR67, LEA, LEA18, LEA7, LSH10, LSH6, M10,
M17, MFP2, MGL, MLP31, MLS, MPL1, MSRB7, MSRB9, MUR4, NIC3, NSP2, OLEO1, OLEO2, OLEO3, OLEO4, OSM34, PAP85, PDF2.1, PER1, PIP2;4, PMDH1, PME2, PMSR2, PORA, PUB22,
RAB18, RCI3, RD20, RL5, SAUR23, SAUR36, SBP3, SCP2, SESA2, SESA3, SESA5, sks17, SMO2-1, SMP1, SOM, SULTR2;1, SULTR3;1, TIP3;1, TSPO, TUB1, UCC2, UP6, WNK9, XERO1, XTH18,
XTH19, XTH25, XYL1

Collection: Literature
